Organism: Homo sapiens

Regulation collected from pathway and interaction resources:
1. LAG3 (Lymphocyte activation gene 3 protein) inhibits [this complex] [SIGNOR; PMID 35413245]

Target: CHEBI:166824+CHEBI:53000+HLA-DQA2+HLA-DRB5
Identifier: complex of CHEBI:166824_CHEBI:53000_P01906_Q30154